Relations of Homo sapiens LINC00678 in Comparative Toxicogenomics Database, through Pathway Commons

LINC00678 is affected by Lactic Acid [PMID 30851411].